Reaction catalysed:
- an aldehyde + NAD(+) + H2O = a carboxylate + NADH + 2 H(+)
Rhea reactions: an aldehyde + NAD(+) + H2O = a carboxylate + NADH + 2 H(+) (RHEA:16185); acetaldehyde + NAD(+) + H2O = acetate + NADH + 2 H(+) (RHEA:25294)
Cofactors recorded on its proteins: Fe(2+) (2), Zn(2+) (2)
Pathways recorded on its proteins:
- Alcohol metabolism; ethanol degradation; acetate from ethanol (32)
- Amine and polyamine biosynthesis; carnitine biosynthesis (10)
- Cofactor metabolism; retinol metabolism (10)
- Amine and polyamine biosynthesis; betaine biosynthesis via choline pathway; betaine from betaine aldehyde (5)
- Mycotoxin biosynthesis (4)
- Hydrocarbon metabolism; alkane degradation (1)
- Carbohydrate metabolism; D-xylose degradation (1)
- Organosulfur degradation (1)
- Aromatic compound metabolism (1)
- Ketone degradation; acetoin degradation (1)
- Secondary metabolite biosynthesis (1)

Swiss-Prot proteins (138 in 78 organisms):
- Agaricus bisporus (White button mushroom): aldA (O74187)
- Alternaria alternata (Alternaria rot fungus) (Torula alternata): ALTA10 (P42041)
- Antirrhinum majus (Garden snapdragon): BALDH (C7A2A0)
- Arabidopsis thaliana (Mouse-ear cress): ALDH22A1 (Q0WSF1), ALDH2B4 (Q9SU63), ALDH2B7 (Q8S528), ALDH2C4 (Q56YU0), ALDH3F1 (Q70E96), ALDH3H1 (Q70DU8), ALDH3I1 (Q8W033), ALDH7B4 (Q9SYG7)
- Ascochyta fabae (Leaf and pod spot disease fungus) (Didymella fabae): orf1 (A0A5C1REZ4)
- Aspergillus nidulans (strain FGSC A4 / ATCC 38163 / CBS 112.46 / NRRL 194 / M139) (Emericella nidulans): aldA (P08157)
- Aspergillus niger: aldA (P41751)
- Bacillus subtilis (strain 168): ywdH (P39616), aldX (P46329), dhaS (O34660), aldY (P94358)
- Bos taurus (Bovine): ALDH1A1 (P48644), ALDH1B1 (P52476), ALDH7A1 (Q2KJC9), ALDH9A1 (Q2KJH9), ALDH2 (P20000)
- Brassica napus (Rape): BTG-26 (Q41247)
- Caenorhabditis elegans: alh-9 (P46562)
- Cladosporium herbarum (Davidiella tassiana): CLAH10 (P40108)
- Clostridium acetobutylicum (strain ATCC 824 / DSM 792 / JCM 1419 / IAM 19013 / LMG 5710 / NBRC 13948 / NRRL B-527 / VKM B-1787 / 2291 / W): adhE (P33744)
- Craterostigma plantagineum (Blue gem) (Torenia plantagineum): ALDH (Q8VXQ2)
- Cupriavidus necator (Alcaligenes eutrophus) (Ralstonia eutropha): adh (P14940)
- Cupriavidus necator (strain ATCC 17699 / DSM 428 / KCTC 22496 / NCIMB 10442 / H16 / Stanier 337) (Ralstonia eutropha): adh (Q0KDL6), acoD (P46368)
- Danio rerio (Zebrafish) (Brachydanio rerio): aldh9a1a (Q7ZVB2), aldh9a1b (Q802W2), aldh7a1 (A0A8M1PLI9)
- Deinococcus radiodurans (strain ATCC 13939 / DSM 20539 / JCM 16871 / CCUG 27074 / LMG 4051 / NBRC 15346 / NCIMB 9279 / VKM B-1422 / R1): aldA (Q9RYG9)
- Dictyostelium discoideum (Social amoeba): DDB_G0276821 (P83401)
- Ectopseudomonas oleovorans (Pseudomonas oleovorans): alkH (P12693)
- Elephantulus edwardii (Cape long-eared elephant shrew): ALDH1 (Q28399)
- Enchytraeus buchholzi (Grindal worm): ALDH (Q27640)
- Entamoeba histolytica (strain ATCC 30459 / HM-1:IMSS / ABRM): ALDH1 (P30840)
- Equus caballus (Horse): ALDH1A1 (P15437), ALDH2 (P12762)
- Fusarium sp: LUC3 (A0A6J4B898)
- Gadus morhua subsp. callarias (Baltic cod) (Gadus callarias): aldh9A1 (P56533)
- Gallus gallus (Chicken): ALDH1A1 (P27463)
- Geobacillus stearothermophilus (Bacillus stearothermophilus): P45959
- Gibberella fujikuroi (strain CBS 195.34 / IMI 58289 / NRRL A-6831) (Bakanae and foot rot disease fungus) (Fusarium fujikuroi): FUS7 (S0ENH1)
- Gibberella moniliformis (strain M3125 / FGSC 7600) (Maize ear and stalk rot fungus) (Fusarium verticillioides): FUS7 (W7MWX4)
- Homo sapiens (Human): ALDH1A1 (P00352), ALDH1B1 (P30837), ALDH3A2 (P51648), ALDH3B2 (P48448), ALDH7A1 (P49419), ALDH9A1 (P49189), ALDH2 (P05091)
- Leishmania tarentolae (Sauroleishmania tarentolae): ALDH2 (Q25417)
- Linum usitatissimum (Flax) (Linum humile): FIS1 (Q40255)
- Macaca fascicularis (Crab-eating macaque) (Cynomolgus monkey): ALDH1A1 (Q8HYE4), ALDH3A2 (Q60HH8)
- Macroscelides proboscideus (Short-eared elephant shrew): ALDH1 (Q29490), Q29491
- Malus domestica (Apple) (Pyrus malus): Q9ZPB7
- Mesocricetus auratus (Golden hamster): ALDH1A1 (P86886), ALDH2 (P81178)
- Monascus purpureus (Red mold) (Monascus anka): mpl4 (Q1ERI2)
- Monascus ruber (Mold): citD (A0A162J448)
- Moraxella sp. (strain TAE123): P81786
- Mus musculus (Mouse): Aldh1a1 (P24549), Aldh1a7 (O35945), Aldh1b1 (Q9CZS1), Aldh3a2 (P47740), Aldh3b2 (E9Q3E1), Aldh3b3 (J3QMK6), Aldh7a1 (Q9DBF1), Aldh9a1 (Q9JLJ2), Aldh2 (P47738)
- Mycobacterium bovis (strain ATCC BAA-935 / AF2122/97): BQ2027_MB0467 (P63938)
- Mycobacterium tuberculosis (strain ATCC 25618 / H37Rv): Rv0458 (P9WNY1)
- Mycobacterium tuberculosis (strain CDC 1551 / Oshkosh): MT0474 (P9WNY0)
- Oryctolagus cuniculus (Rabbit): ALDH1A1 (Q8MI17)
- Oryzias latipes (Japanese rice fish) (Japanese killifish): aldh9A1 (Q19A30)
- Ovis aries (Sheep): ALDH1A1 (P51977)
- Paenarthrobacter nicotinovorans (Arthrobacter nicotinovorans): aldh (Q8GAK7)
- Paracoccus denitrificans (strain Pd 1222): adh (A1B4L2)
- Pisum sativum (Garden pea) (Lathyrus oleraceus): P25795
- Polyandrocarpa misakiensis (Tunicate): ALDH9 (Q94688)
- Pongo abelii (Sumatran orangutan) (Pongo pygmaeus abelii): ALDH1B1 (Q5R6B5), ALDH3A2 (Q5RF60), ALDH9A1 (Q5R8A4), ALDH2 (Q5RF00)
- Pseudomonas sp: terPE (P33008)
- Rattus norvegicus (Rat): Aldh1a1 (P51647), Aldh1a7 (P13601), Aldh1b1 (Q66HF8), Aldh3a2 (P30839), Aldh7a1 (Q64057), Aldh9a1 (Q9JLJ3), Aldh2 (P11884)
- Rhodococcus erythropolis (Arthrobacter picolinophilus): thcA (P46369)
- Rhodospirillum rubrum (strain ATCC 11170 / ATH 1.1.1 / DSM 467 / LMG 4362 / NCIMB 8255 / S1): Rru_A0931 (Q9ZA11)
- Saccharomyces cerevisiae (Baker's yeast): ALD1 (P22281), ALD2 (P32872)
- Saccharomyces cerevisiae (strain ATCC 204508 / S288c) (Baker's yeast): ALD2 (P47771), ALD3 (P54114), HFD1 (Q04458)
- Staphylococcus aureus (strain COL): aldA (Q5HJK3), SACOL2114 (Q5HE78)
- Staphylococcus aureus (strain MRSA252): aldA (Q6GKD8), SAR2210 (Q6GEV3)
- Staphylococcus aureus (strain MSSA476): aldA (Q6GCV9), SAS2025 (Q6G7I8)
- Staphylococcus aureus (strain MW2): aldA (Q7A1Y7), MW2046 (Q8NVG4)
- Staphylococcus aureus (strain Mu50 / ATCC 700699): aldA (Q99X54), SAV2122 (Q99SD6)
- Staphylococcus aureus (strain N315): aldA (Q7A825), SA1924 (Q7A4D8)
- Staphylococcus aureus (strain NCTC 8325 / PS 47): aldA (Q2G1J0), SAOUHSC_02363 (Q2FWD6)
- Staphylococcus aureus (strain USA300): aldA (Q2FK94), SAUSA300_2076 (Q2FF06)
- Staphylococcus aureus (strain bovine RF122 / ET3-1): aldA (Q2YV11), SAB2006c (Q2YUN1)
- Staphylococcus epidermidis (strain ATCC 12228 / FDA PCI 1200): SE_1720 (Q8CNI5), aldA (Q8CN24)
- Staphylococcus epidermidis (strain ATCC 35984 / DSM 28319 / BCRC 17069 / CCUG 31568 / BM 3577 / RP62A): SERP1729 (Q5HMA0), aldA (Q5HLA3)
- Staphylococcus haemolyticus (strain JCSC1435): SH0913 (Q4L803), aldA (Q4L919)
- Staphylococcus saprophyticus subsp. saprophyticus (strain ATCC 15305 / DSM 20229 / NCIMB 8711 / NCTC 7292 / S-41): SSP0762 (Q49Z69)
- Streptococcus pneumoniae serotype 2 (strain D39 / NCTC 7466): adhE (A0A0H2ZM56)
- Streptococcus pneumoniae serotype 4 (strain ATCC BAA-334 / TIGR4): adhE (A0A0H2URT2)
- Streptomyces coelicolor (strain ATCC BAA-471 / A3(2) / M145): SCO1174 (Q9RJZ6)
- Sus scrofa (Pig): ALDH9A1 (Q29228), ALDH2 (Q2XQV4)
- Talaromyces stipitatus (strain ATCC 10500 / CBS 375.48 / QM 6759 / NRRL 1006) (Penicillium stipitatum): tropH (B8M9K4)
- Vibrio cholerae serotype O1 (strain ATCC 39315 / El Tor Inaba N16961): aldA (P0C6D7)
- Vibrio cholerae serotype O1 (strain ATCC 39541 / Classical Ogawa 395 / O395): aldA (A5F3A7)

This is EC 1.2.1.3, aldehyde dehydrogenase (NAD(+)).
Class: Oxidoreductases (EC 1.-.-.-) > Acting on the aldehyde or oxo group of donors (EC 1.2.-.-) > With NAD(+) or NADP(+) as acceptor (EC 1.2.1.-)
Comments:
- Wide specificity, including oxidation of D-glucuronolactone to D-glucarate.
- Formerly EC 1.1.1.70.
